Network of interactions between GWAS candidate genes using ingenuity pathway analysis (IPA)
Genome-wide association study and biological pathway analysis of the Eimeria maxima response in broilers. Edin Hamzić, et al. Genet Sel Evol. 2015;47:91. PMC4659166, F7

Network of interactions between GWAS candidate genes using ingenuity pathway analysis (IPA). The network shows molecular interactions between the products of the candidate genes enriched for significantly associated SNPs (P < 10−4) with large tumor suppressor kinases 1 (LATS1) and 2 (LATS2) as the most interesting candidates. Relationships were determined using information contained in the IPA repository. The blue label indicates the genes that were enriched for significantly associated SNPs. The network was obtained using the global gene list determined by combining gene lists for all traits

Candidate Homo sapiens genes, from OCR of the figure and alias matching: NME7, SEC16A, LRCH2, OFD1, RSU1, PLEKHG1, DOCK7, THOC2, LATS2, LATS1, CGN, KIAA1549, AN, CEP192, SIPA1L2
